Organism: Homo sapiens

Regulation collected from pathway and interaction resources:
MYC (Myc proto-oncogene protein) activates [this gene product] [SPIKE; PMID 17093053]
AR (Androgen receptor) regulates transcription of [this gene product] [HTRIdb; PMID 20610535]

Intercellular roles and location: intracellular, transmembrane

Target: MANEAL
Identifier: Q5VSG8
Protein name: Glycoprotein endo-alpha-1,2-mannosidase-like protein